2,3,3',4,4',5-hexachlorobiphenyl
Homo sapiens, Comparative Toxicogenomics Database, MeSH C087667

2,3,3',4,4',5-hexachlorobiphenyl results in increased expression of mRNA:
- CYP11B1, CYP11B2 (PMID 16396990)

2,3,3',4,4',5-hexachlorobiphenyl results in increased activity of protein:
- AHR (PMID 10448124)

2,3,3',4,4',5-hexachlorobiphenyl results in decreased activity of protein:
- CYP1A2 (PMID 15659567)

2,3,3',4,4',5-hexachlorobiphenyl binds to protein:
- ESR1 (PMID 16293362)

Interactions in context:
- 2,3,3',4,4',5-hexachlorobiphenyl inhibits the reaction [Metribolone results in increased activity of AR protein] (PMID 18324785)
- 2,3,3',4,4',5-hexachlorobiphenyl inhibits the reaction [Tetrachlorodibenzodioxin results in increased activity of CYP1A2 protein] (PMID 18493746)
- 2,3,3',4,4',5-hexachlorobiphenyl binds to and results in increased activity of MAPK1 protein (PMID 16293362)
- 2,3,3',4,4',5-hexachlorobiphenyl binds to and results in increased activity of MAPK3 protein (PMID 16293362)

Effects on cell and tissue processes:
- 2,3,3',4,4',5-hexachlorobiphenyl results in decreased cognition, in Brain (PMID 20731829)
- 2,3,3',4,4',5-hexachlorobiphenyl results in increased positive regulation of DNA-binding transcription factor activity, in Osteoblasts, Cell Line, Tumor (PMID 26022396)
- 2,3,3',4,4',5-hexachlorobiphenyl results in increased production of molecular mediator of immune response, in Blood (PMID 18995849)
- 2,3,3',4,4',5-hexachlorobiphenyl affects thyroid hormone metabolic process, in Serum (PMID 19750101)
